RAB9-TIP47-MPRI complex

Organism: Homo sapiens

Subunits:
Cation-independent mannose-6-phosphate receptor (IGF2R, UniProt P11717). Transport of phosphorylated lysosomal enzymes from the Golgi complex and the cell surface to lysosomes. Lysosomal enzymes bearing phosphomannosyl residues bind specifically to mannose-6- phosphate receptors in the Golgi apparatus and the resulting receptor-ligand complex is transported to an acidic prelyosomal compartment where the low pH mediates the dissociation of the complex. This receptor also binds IGF2. Acts as a positive regulator of T-cell coactivation, by binding DPP4
Perilipin-3 (PLIN3, UniProt O60664). Required for the transport of mannose 6-phosphate receptors (MPR) from endosomes to the trans-Golgi network
Ras-related protein Rab-9A (RAB9A, UniProt P51151). Involved in the transport of proteins between the endosomes and the trans Golgi network.